rpiB
Escherichia coli K-12 MG1655, RegulonDB 14.5

Location: 4313350-4313799, forward strand
Promoter sequences: the transcription start is the capital letter

Genes in order:
1. rpiB (b4090): allose-6-phosphate isomerase / ribose-5-phosphate isomerase B

Transcription units:
- rpiB, from promoter rpiBp (sigma70), start -93 from rpiB, sequence tggatggtgagtgtctttaacgctattgcgctgtcagatgtaactctgtaaaacagatcaGgaaggcgtaattcatcgatt; repressed by AlsR; ends at a mapped terminator. Weak evidence, PMID 8576032.
